# TPP regulon

Organism: Bifidobacterium longum NCC2705
Source: RegPrecise 3
Regulator type: RNA regulatory element
Size: 10 genes in 4 operons
Method: comparative genomics reconstruction; positions are relative to the first gene's start codon

Regulated operons:
- thiS-thiG. Element: AACCGTAACGAACGG... at -279 (score 47.6). Genes: thiS (BL1055a): Sulfur carrier protein ThiS; thiG (BL1055): Thiazole biosynthesis protein ThiG.
- thiM-thiEC-thiD-COG0011. Element: CACTGTAATGCAGGG... at -100 (score 59.2). Genes: thiM (BL0115): Hydroxyethylthiazole kinase (EC 2.7.1.50); thiEC (BL0114): Thiamin-phosphate pyrophosphorylase (EC 2.5.1.3) / Thiamin biosynthesis protein ThiC; thiD (BL0113): Phosphomethylpyrimidine kinase (EC 2.7.4.7); COG0011 (BL0112): Thiamin/hydroxymethyl pyrimidine-binding protein-like, putative.
- tenA. Element: AGGCGCATTGCAGGG... at -157 (score 33.3). Genes: tenA (BL0804): Thiaminase II (EC 3.5.99.2).
- ykoE-ykoD-ykoC. Element: GGGAGTTGACACGGG... at -212 (score 48). Genes: ykoE (BL1071): Substrate-specific component YkoE of thiamin-regulated ECF transporter for HydroxyMethylPyrimidine; ykoD (BL1070): Duplicated ATPase component YkoD of energizing module of thiamin-regulated ECF transporter for HydroxyMethylPyrimidine; ykoC (BL1069): Transmembrane component YkoC of energizing module of thiamin-regulated ECF transporter for HydroxyMethylPyrimidine.

Biological process: Thiamine biosynthesis
Effector: Thiamine pyrophosphate
Regulator family: RF00059
Regulog: TPP - Bifidobacteriaceae
